MetaCyc pathway: coenzyme B/coenzyme M regeneration I (methanophenazine-dependent)

5 reactions in ModelSEED biochemistry, ordered through shared intermediates.

1. rxn19324 | F420-reducing hydrogenase | Reduced coenzyme F420 => H2 + coenzyme F420-2 | EC 1.12.98.1; dG'0 -33.2 +/- 2.1 kcal/mol (dGPredictor)
2. rxn15961 | hydrogen:2-(2,3-dihydropentaprenyloxy)phenazine oxidoreductase | Methanophenazine + H2 <=> Dihydromethanophenazine | EC 1.12.2.-, 1.12.98.3
3. rxn03126 | Coenzyme B:coenzyme M:methanophenazine oxidoreductase | CoM-S-S-CoB + Dihydromethanophenazine <=> CoM + HTP + Methanophenazine | EC 1.8.98.1
4. rxn24614 | RXN-8106.c | Methanophenazine + Reduced-Factor-F420 <=> Dihydromethanophenazine + Oxidized-Factor-F420 | EC 1.5.98.3
5. rxn46893 | unnamed reaction | H2 + Oxidized-Factor-F420 <=> Reduced-Factor-F420 | EC 1.12.98.1

Classes: Coenzyme B/Coenzyme M Regeneration; Cofactor, Prosthetic Group, Electron Carrier, and Vitamin Biosynthesis